L-arginine biosynthesis in Candida albicans (strain SC5314 / ATCC MYA-2876) (Yeast)

Class: Amino-acid biosynthesis

Sub-pathway: L-ornithine and N-acetyl-L-glutamate from L-glutamate and N(2)-acetyl-L-ornithine (cyclic)
Step 1 of 1: Arginine biosynthesis bifunctional protein ArgJ, mitochondrial, gene ECM42 (CAALFM_C702150CA), UniProt Q5AH38, EC 2.3.1.35, 2.3.1.1
  N(2)-acetyl-L-ornithine + L-glutamate = N-acetyl-L-glutamate + L-ornithine [RHEA:15349]
  L-glutamate + acetyl-CoA = N-acetyl-L-glutamate + CoA + H(+) [RHEA:24292]
  Location: Mitochondrion matrix
  Function: Catalyzes two activities which are involved in the cyclic version of arginine biosynthesis: the synthesis of acetylglutamate from glutamate and acetyl-CoA, and of ornithine by transacetylation between acetylornithine and glutamate.
  Evidence for the pathway: by sequence model

Sub-pathway: N(2)-acetyl-L-ornithine from L-glutamate
Step 1 of 4: Amino-acid acetyltransferase, mitochondrial, gene ARG2 (CAALFM_C105020CA), UniProt Q59MB6, EC 2.3.1.1
  L-glutamate + acetyl-CoA = N-acetyl-L-glutamate + CoA + H(+) [RHEA:24292]
  Location: Mitochondrion
  Function: N-acetylglutamate synthase involved in arginine biosynthesis.
Step 1 of 4: Arginine biosynthesis bifunctional protein ArgJ, mitochondrial, gene ECM42 (CAALFM_C702150CA), UniProt Q5AH38, EC 2.3.1.35, 2.3.1.1
  N(2)-acetyl-L-ornithine + L-glutamate = N-acetyl-L-glutamate + L-ornithine [RHEA:15349]
  L-glutamate + acetyl-CoA = N-acetyl-L-glutamate + CoA + H(+) [RHEA:24292]
  Location: Mitochondrion matrix
  Evidence for the pathway: by sequence model

Sub-pathway: carbamoyl phosphate from bicarbonate
Step 1 of 1: Carbamoyl phosphate synthase arginine-specific small chain, gene CPA1 (CAALFM_C401550CA), UniProt Q5AML6, EC 6.3.5.5
  hydrogencarbonate + L-glutamine + 2 ATP + H2O = carbamoyl phosphate + L-glutamate + 2 ADP + phosphate + 2 H(+) [RHEA:18633]
  L-glutamine + H2O = L-glutamate + NH4(+) [RHEA:15889]
  Location: Mitochondrion matrix
  Function: Small subunit of the arginine-specific carbamoyl phosphate synthase (CPSase). CPSase catalyzes the formation of carbamoyl phosphate from the ammonia moiety of glutamine, carbonate, and phosphate donated by ATP, the first step of the arginine biosynthetic pathway. The small subunit (glutamine amidotransferase) binds and cleaves glutamine to supply the large subunit with the substrate ammonia.
  Evidence for the pathway: by similarity
